Arabidopsis thaliana: enzymatic reactions outside pathways, EC 1

Source: AraCyc

Reactions:
- a reduced ferroprotein (Fe II) + oxygen <=> an oxidized ferroprotein (Fe III) + H2O (EC 1; RXN-6884)
   enzyme: alternative oxidase, encoded by AOX1a (AT3G22370.1); evidence: experimental, PMID 15642340, 1438286
